A biochemical reaction

Equation
UDP-glucose + cis-Zeatin <=> UDP + O-beta-D-Glucopyranosyl-cis-zeatin

Compounds
* UDP (C00015, C9H14N2O12P2)
* UDP-glucose (C00029, C15H24N2O17P2)
* cis-Zeatin (C15545, C10H13N5O)
* O-beta-D-Glucopyranosyl-cis-zeatin (C15546, C16H23N5O6)

Substrate-product pairs
* UDP / UDP-glucose (RC00005)
* cis-Zeatin / O-beta-D-Glucopyranosyl-cis-zeatin (RC00059)

Pathways
* Zeatin biosynthesis (map00908)
* Biosynthesis of secondary metabolites (map01110)

The reaction described above: UDP-glucose:cis-zeatin O-beta-D-glucosyltransferase
KEGG reaction R07260

Enzymes
* cis-zeatin O-beta-D-glucosyltransferase (EC 2.4.1.215)

Orthologs
* cis-zeatin O-glucosyltransferase (CISZOG, K13495)

Cross-references
* RHEA: 20684
